Ortholog: P2X purinoceptor 4
KEGG ortholog K05218
Symbol: P2RX4

Pathways:
Calcium signaling pathway (map04020)
Neuroactive ligand-receptor interaction (map04080)
Neuroactive ligand signaling (map04082)

Functional classification:
KEGG Orthology (KO) > Brite Hierarchies > Protein families: signaling and cellular processes > Ion channels
Ion channels > Ligand-gated channels > ATP-gated cation channel (P2X)

Genes in model organisms:
Homo sapiens (human): P2RX4
Mus musculus (house mouse): P2rx4
Rattus norvegicus (rat): P2rx4
Danio rerio (zebrafish): p2rx4a, p2rx4b

Cross-references:
GO: 0001614 0004931
TC: 1.A.7.1.4 1.A.7.1.5 1.A.7.3.1

References:
Garcia-Guzman M et al. Characterization of recombinant human P2X4 receptor reveals pharmacological differences to the rat homologue. Mol Pharmacol 51:109-18 (1997) PMID:9016352
